Nikolaev2019 - Immunobiochemical reconstruction of influenza lung infection-melanoma skin cancer interactions (BioModels BIOMD0000000865)

Organism: Mus musculus
Publication: PMID 30745900
Annotated as: NCIT:C94697, NCIT:C3224, NCIT:C53482

This is a mathematical mechanistic immunobiochemical model that incorporates T cell pathways that control programmed cell death protein 1 (PD-1) expression. A core component of the model is a kinetic motif, termed a PD-1 Double Incoherent Feed-Forward Loop (DIFFL), which reflects known interactions between IRF4, Blimp-1, and Bcl-6.

Compartments: compartment (size 1) BTO:0000763

Species
- C: initial 1; NCIT:C26149
- P: initial 1; PR:000001919
- I: initial 1; NCIT:C17926
- B: initial 1; PR:000001831

Reactions
1. Bcl6_Production: (nothing) => C
   modifiers: B, I
   rate = compartment * Function_for_Bcl6_Production(a_c, U_a_k_P, n_c, A_c, M_c, r_c, B, I, C)
   NCIT:C112927, NCIT:C19060
2. Bcl6_Degradation: C => (nothing)
   rate = compartment * mu_c * C
3. PD1_Production: (nothing) => P
   modifier: B
   rate = compartment * Function_for_PD1_Production(sigma_p_tilde, a_p, U_a_k_P, n_p, A_p, M_p, r_p, B)
   NCIT:C112927, NCIT:C19060
4. PD1_Degradation: P => (nothing)
   rate = compartment * mu_p * P
5. IRF4_Production: (nothing) => I
   modifiers: B, I
   rate = compartment * Function_for_IRF4_Production(Phi_L_P, sigma_i, a_i, U_a_k_P, n_i, A_i, k_i, B, m_i, K_i, I, s_i, Q_i, q_i)
   NCIT:C112927, NCIT:C19060
6. IRF4_Degradation: I => (nothing)
   rate = compartment * mu_i * I
7. Blimp1_Degradation: B => (nothing)
   rate = compartment * mu_b * B
8. Blimp1_Production: (nothing) => B
   modifiers: I, C
   rate = compartment * Function_for_Blimp1_Production(a_b, U_a_k_P, n_b, A_b, k_b, I, m_b, K_b, r_b, M_b, C)
   NCIT:C112927, NCIT:C19060

Rules and equations
- sigma_p_tilde = sigma_p + k_T * T^n_T / (K_T^n_T + T^n_T)
- phi_L_P = H_p / (H_p + L * P)
- c_T_a_k = 0.5 * (1 + alpha + kappa - ((1 + alpha + kappa)^2 - 4 * alpha)^0.5)
- nu_k = K_p / (kappa + K_i_nu) * kappa / (kappa + K_p)
- y_a_k = (1 + lambda * nu_k * c_T_a_k) / (1 + gamma_y + lambda * nu_k * c_T_a_k)
- mu_a_k = (1 + delta * y_a_k) / (1 + gamma_p + theta * nu_k * c_T_a_k + delta * y_a_k)
- U_a_k_P = mu_a_k * phi_L_P
- Phi_L_P = H_L^h_L / (H_L^h_L + (L * P)^h_L)

Functions
- Function_for_Bcl6_Production(a_c, U, n_c, A_c, M_c, r_c, B, I, C) = a_c * U^n_c / (A_c^n_c + U^n_c) * M_c^r_c / (M_c^r_c + B^r_c + I^r_c + C^r_c)
- Function_for_IRF4_Production(Phi_L_P, sigma_i, a_i, U, n_i, A_i, k_i, B, m_i, K_i, I, s_i, Q_i, q_i) = Phi_L_P * (sigma_i + a_i * U^n_i / (A_i^n_i + U^n_i) + k_i * B^m_i / (K_i^m_i + B^m_i) + q_i * I^s_i / (Q_i^s_i + I^s_i))
- Function_for_PD1_Production(sigma_p, a_p, U, n_p, A_p, M_p, r_p, B) = (sigma_p + a_p * U^n_p / (A_p^n_p + U^n_p)) * M_p^r_p / (M_p^r_p + B^r_p)
- Function_for_Blimp1_Production(a_b, U, n_b, A_b, k_b, I, m_b, K_b, r_b, M_b, C) = (a_b * U^n_b / (A_b^n_b + U^n_b) + k_b * I^m_b / (K_b^m_b + I^m_b)) * M_b^r_b / (M_b^r_b + C^r_b)

Parameters
sigma_i = 0.3; sigma_p = 0.1; a_c = 0.75; a_p = 0.75; a_i = 75; a_b = 100; A_c = 0.01; A_p = 0.1; A_i = 1; A_b = 10; n_c = 3; n_p = 3
n_b = 2; n_i = 2; k_b = 25; k_i = 7.5; q_i = 7.5; K_b = 1; K_i = 1; Q_i = 1; m_b = 2; m_i = 2; s_i = 2; M_b = 10
M_c = 10; M_p = 10; H_p = 0.1; H_L = 0.1; r_b = 2; r_c = 2; r_p = 4; h_L = 4; mu_c = 0.1; mu_p = 0.1; mu_b = 1; mu_i = 1
L = 0; K_i_nu = 0.001; K_p = 0.01; gamma_y = 500; gamma_p = 500; delta = 5000; theta = 50000; lambda = 10000; alpha = 0.0001; kappa = 1; k_T = 0.5; K_T = 1
n_T = 2; T = 0